Compound: 2-C-Methyl-D-erythritol 2,4-cyclodiphosphate
KEGG compound C11453
Also called: 3-Methyl-1,2,3,4-tetrahydroxybutane-1,3-cyclic bisphosphate

## Properties
Formula: C5H12O9P2
Exact mass: 277.9957
Mol weight: 278.09

## Reactions
2-Phospho-4-(cytidine 5'-diphospho)-2-C-methyl-D-erythritol <=> 2-C-Methyl-D-erythritol 2,4-cyclodiphosphate + CMP (R05637, EC 4.6.1.12)
2-C-Methyl-D-erythritol 2,4-cyclodiphosphate + 2 Reduced ferredoxin <=> 1-Hydroxy-2-methyl-2-butenyl 4-diphosphate + H2O + 2 Oxidized ferredoxin (R08689, EC 1.17.7.1)
1-Hydroxy-2-methyl-2-butenyl 4-diphosphate + H2O + Oxidized flavodoxin <=> 2-C-Methyl-D-erythritol 2,4-cyclodiphosphate + Reduced flavodoxin (R10859, EC 1.17.7.3)

## Pathways
Terpenoid backbone biosynthesis (map00900)
Metabolic pathways (map01100)
Biosynthesis of secondary metabolites (map01110)

## Modules
C5 isoprenoid biosynthesis, non-mevalonate pathway (M00096)

## Cross-references
CAS: 143488-44-2
PubChem: 13625
ChEBI: 18425
KNApSAcK: C00007295
PDB-CCD: CDI[PDBj]
NIKKAJI: J726.915C
